Pathway figure: Mechanisms of cardiotoxicity of cancer chemotherapeutic agents: Cardiomyopathy and beyond
Paper: Mechanisms of cardiotoxicity of cancer chemotherapeutic agents: Cardiomyopathy and beyond. Rohit Moudgil, et al. Can J Cardiol. ;32(7):863-870.e5. PMC4921299, F1
Text mining of the figure suggests these Homo sapiens genes: THOP1, LINC00273, TOP1, TOP1MT, TOP3A, TOP3B, TOP2A, TOP2B, PPARGC1A, PPARGC1B

Caption: Activation of the ternary complex results in double stranded DNA breaks which upregulates apoptotic signaling pathway. Furthermore, there is production of reactive oxygen species (ROS). Additionally, there is downregulation of peroxisome proliferation activated receptor gamma co-activator 1 alpha and beta (Ppargc-1 α/β) which results in mitochondrial dysfunction and decreased mitochondrial biogenesis. These pathways culminates into cardiotoxicity
